3,4-Dihydroxyphenylacetic Acid
Saimiri sciureus, Comparative Toxicogenomics Database, MeSH D015102

Interactions in context:
- [Tolcapone results in decreased activity of COMT protein] promotes the reaction [1-Methyl-4-phenyl-1,2,3,6-tetrahydropyridine results in decreased abundance of 3,4-Dihydroxyphenylacetic Acid] (PMID 12957500)
- [Tolcapone results in decreased activity of COMT protein] which results in increased abundance of 3,4-Dihydroxyphenylacetic Acid (PMID 12957500)
